Curated chemical-gene interactions, Comparative Toxicogenomics Database
Organism: Homo sapiens

The compound results in increased expression of mRNA:
- HMOX1, MAFF, MT1A, MT2A, TXN (PMID 20491607)
- CCR7, CD80, TLR2 (PMID 17936526)

The compound results in increased secretion of protein:
- CXCL8, TNF (PMID 17118622)

The compound results in increased expression of protein:
- CD86 (PMID 31958493)

Effects on cell and tissue processes:
- the compound results in increased positive regulation of leukocyte activation, in Leukocytes, Mononuclear (PMID 11312644)

Compound: hydroxycitronellal (MeSH C020755)
